MNXR186842: reaction in the MetaNetX namespace

Reaction: dehydroabietate + 2 Flavin + 3 H2O = 2 Reduced flavin + 2 O2 + dehydroabietadienol
Not balanced or not checked.
Compounds:
- dehydroabietate (MNXM1108389; chebi:58621), C20H27O2, charge -1, SMILES CC(C)C1=CC=C2C(=C1)CC[C@H]1[C@](C)(C(=O)[O-])CCC[C@]21C
- Flavin (MNXM729101; seedM:cpd11630), C12H9N4O2*, charge 0, SMILES [*]N1C2=CC(C)=C(C)C=C2N=C2C(=O)NC(=O)N=C21
- H2O (WATER; mnx:WATER), H2O, charge 0, SMILES [H]O[H]
- Reduced flavin (MNXM728242; seedM:cpd21035), C12H11N4O2*, charge 0, SMILES [*]N1C2=CC(C)=C(C)C=C2NC2C(=O)NC(=O)N=C21
- O2 (MNXM735438; chebi:15379), O2, charge 0, SMILES O=O
- dehydroabietadienol (MNXM738350; metacycM:CPD-8722), C20H30O, charge 0, SMILES CC(C)C1=CC=C2C(=C1)CCC1[C@](C)(CO)CCC[C@]21C

The same reaction in each source database:
- ModelSEED rxn46377: 2 O2 + 2 Reduced flavin + dehydroabietadienol = 3 H2O + 3 H+ + Dehydroabietate + 2 Flavin
